gulonic acid
Mus musculus, Comparative Toxicogenomics Database, MeSH C015252

Interactions in context:
- SLCO1A1 protein affects the abundance of gulonic acid (PMID 21561886)
